Randainol
KEGG compound C10878

## Properties
* Formula: C18H18O3
* Exact mass: 282.1256
* Mol weight: 282.33

## Classification
* Phytochemical compounds > Phenylpropanoids > Lignans > Neolignans

## Cross-references
* CAS: 93753-25-4
* PubChem: 13061
* KNApSAcK: C00002622
* NIKKAJI: J2.781.937K
